Pyruvate fermentation to lactate in Lactiplantibacillus pentosus (Lactobacillus pentosus)

Class: Fermentation

Sub-pathway: (S)-lactate from pyruvate
Step 1 of 1: L-lactate dehydrogenase, gene ldh, UniProt P56511, EC 1.1.1.27
  (S)-lactate + NAD(+) = pyruvate + NADH + H(+) [RHEA:23444] PMID:1425707
  Regulation: The quaternary structure is constitutionally similar to the active conformation of allosteric LDHs, and the regulation is independent of the fructose 1,6-bisphosphate-binding site.
  Location: Cytoplasm
  Evidence for the pathway: by sequence model
